Regulated operon: nagP
Organism: Bacillus subtilis 168
Source: DBTBS 4.1

Genes
Genes Synonyms Direction Genome position Function COG ID
nagP yflF + 840656..842014 COG1263G

Operon evidence: Northern blotting
Reference: Reizer J, et al. (1999), BSORF, Genbank D86417

Promoters

No Data

Terminator

Terminator sequence Absolute position Position from stop codon Free energy [kcal/mol] Downstream of
AAAAAGCGGAGAGGGCAACCTCTCCGCTTTTTCTTATTTATC
     >>>>>>>>>    <<<<<<<<<
842019..842040
5..26
-22.0
nagP
